Pathway figure: Degradative and Non-Degradative Roles of Autophagy Proteins in Metabolism and Metabolic Diseases
Paper: Degradative and Non-Degradative Roles of Autophagy Proteins in Metabolism and Metabolic Diseases. Kenta Kuramoto, et al. Front Cell Dev Biol. 2022;10:844481. PMC9136161, F2
Automatic matches of the figure's words to Homo sapiens gene names (unchecked): BECN1, SEC22B, SNAP29, SNAP23, STX4, STX3
Automatic matches of the figure's words to Mus musculus gene names (unchecked): Becn1, Sec22b, Snap29, Snap23, Stx3

Caption: Non-canonical functions of the autophagy machinery in vesicle trafficking and secretion. ATG proteins regulate systemic metabolic and energy balance via non-degradative functions in vesicle trafficking and secretory protein release, including adiponectin secretion through direct interaction between BECN1 and the exocyst protein (left), retromer-driven GLUT1 recycling and ATG5- and LC3-dependent exosome secretion through the endosomal and MVB pathway (middle), and secretory autophagy (right).
